# Eperisone
KEGG drug group DG00776

## Class
* Musculo-skeletal system agent
* DG02029  Muscle relaxant
* DG01974  Centrally acting muscle relaxant

## Members
* D07898  Eperisone (INN)
* D01671  Eperisone hydrochloride (JP18)  <JP>

## Comment
* ATC code: M03BX09
